dre-miR-451
Danio rerio, miRTarBase

Content: experimentally tested microRNA to target interactions; genes are those of the organism named

Repressed targets with strong evidence (1):
- gata2a (GATA binding protein 2a): GFP reporter assay (site AACUUGUAUAGAGGACGGUUC, AGAGAAGUGUUUAUAAUGGUUA); PMID 18849488
